MNXR150360: trihomomethionine:2-oxo-acid aminotransferase

Reaction: an L-alpha-amino acid + 2-Oxo-7-methylthioheptanoic acid = 2-Oxo acid + L-trihomomethionine
Not balanced or not checked.
EC numbers: 2.6.1.-

The same reaction in each source database:
- ModelSEED rxn14175 (trihomomethionine:2-oxo-acid aminotransferase; R08630): L-Amino acid + 2-Oxo-7-methylthioheptanoic acid = 2-Oxo acid + Trihomomethionine
